Reaction: H2O + O2 + 3-Nitro-2-pentanol <-> H2O2 + Nitrite + 2-Hydroxy-3-pentanone (SABIO-RK)
MetaNetX Reaction: MNXR172643

Fusarium oxysporum: nitroalkane oxidase (EC 1.7.3.1), Q8X1D8. Source: Purification and properties of nitroalkane oxidase from Fusarium oxysporum (PMID 22538).
  - 3-Nitro-2-pentanol + O2 + H2O => H2O2 + Nitrite + 2-Hydroxy-3-pentanone; tissue mycelium; cofactor FAD; rate law Michaelis-Menten; pH 8, 37 °C; concentration(FAD) 0.0001 M, concentration(3-Nitro-2-pentanol) 0 to 0.05 M, Km(3-Nitro-2-pentanol) 0.00308 M